Metap1: innate immunity interactions
Curated in InnateDB. Organism: Mus musculus.

Complex of 20 interactors (physical association). pull down, B cell, B-lymphoma cell line, PMID 21186367